# NsrR regulon

Organism: Xanthobacter autotrophicus Py2
Source: RegPrecise 3
Regulator type: Transcription factor
Regulation mode: repressor
Size: 4 genes in 2 operons
Method: comparative genomics reconstruction; positions are relative to the first gene's start codon

Regulated operons:
- PF01152-PF01812-PF03473. Site: TAGATATTTGGAATACCTA at -32 (score 6). Genes: PF01152 (Xaut_5029): Truncated hemoglobin; PF01812 (Xaut_5028): 5-formyltetrahydrofolate cyclo-ligase (EC 6.3.3.2); PF03473 (Xaut_5027): MOSC domain containing protein.
- nsrR. Site: TAGGTATTCCAAATATCTA at -68 (score 6). Genes: nsrR (Xaut_5030): Nitrite-sensitive transcriptional repressor NsrR.

Biological process: Nitrosative stress response
Effector: Nitric oxide
Regulator family: Rrf2
Regulator locus tag: Xaut_5030
Regulog: NsrR - Rhizobiales
